SOCS2 (suppressor of cytokine signaling 2)
Signalling relations curated in SPIKE. Organism: Homo sapiens.

Member of: SOCS (family)
Interacts with: SOCS3 [PMID 16199887]; PTK2 (IP) [PMID 16189514]; ELOC (Y2H) [PMID 16643902]; EPOR (Y2H) [PMID 17145710]